FAM13A regulates the CPT1A–FAO pathway in chronic obstructive pulmonary disease (COPD)
FAM13A, A Fatty Acid Oxidation Switch in Mitochondria. Friend or Foe in Chronic Obstructive Pulmonary Disease Pathogenesis?. Gregory A. Hawkins, et al. Am J Respir Cell Mol Biol. 2017 Jun;56(6):689-691. PMC5516298, F1

FAM13A regulates the CPT1A–FAO pathway in chronic obstructive pulmonary disease (COPD). FAM13 locus has been shown to be associated with increased expression of FAM13A and higher risk for COPD. FAM13 in association with SIRT1 induces the expression of CPT1A, a key enzyme that regulates fatty acid oxidation (FAO) in the mitochondria. Up-regulation of CPT1A promotes FAO and high production of ROS, leading to lung epithelial cell death; this is an important pathogenic mechanism that might lead to COPD. CAT, carnitine translocase; CoA, coenzyme A; CPT1A, carnitine palmitoyltransferase 1; CPT2, carnitine palmitoyltransferase 2; FACS, fatty acyl-CoA synthase; FADH2, flavin adenin dinucleotide; FAM13A, family with sequence similarity 13 member A; NADH, nicotinamide adenine dinucleotide reduced; ROS, reactive oxygen species; SIRT1, sirtuin 1; TCA, tricarboxylic acid cycle.

Automatic matches of the figure's words to Homo sapiens gene names (unchecked): CPT1A, FAM13A, ACY1, CAT, CPT2
